MKNK2 (MAPK interacting serine/threonine kinase 2)
Homo sapiens, iPTMnet

Substrates (phosphorylation sites) (3):
- EIF4E (eukaryotic translation initiation factor 4E): S209 (HPRD); S209 (neXtProt); S209 (RLIMS-P); S209 (SIGNOR); S209 (UniProt); PMID 12897141, 9155017, 11154262, 11463832, 20823271, 20927323, 20722422, 17724079
- HNRNPA1 (heterogeneous nuclear ribonucleoprotein A1): S192 (UniProt); S362 (UniProt); S363 (UniProt); S364 (UniProt); PMID 16111636
- SFPQ (splicing factor proline and glutamine rich): S283 (neXtProt); S8 (neXtProt); S283 (UniProt); S8 (UniProt); PMID 17965020
